# ASS deficiency
KEGG variant 445v1, Homo sapiens
Type: Loss of function
Gene: ASS1  argininosuccinate synthase 1

[Variations]
  mutations; OmimVar: 603470

[Networks]
  Urea cycle (nt06010)

[Diseases]
  Citrullinemia (H00185)

[References]
  Diez-Fernandez C et al. Kinetic mutations in argininosuccinate synthetase deficiency: characterisation and in vitro correction by substrate supplementation. J Med Genet 53:710-9 (2016) PMID:27287393
